One subsystem of  (BioModels MODEL2408040003), a genome-scale metabolic model of an unnamed organism: 14 reactions and 13 genes.

1. Acyl-CoA:sphingosine N-acyltransferase, EC 2.3.1.24
   Acyl_CoA + Sphingosine -> H + Coenzyme_A + Ceramide  (E.R.)
   Genes: LdBPK_311800

2. inositol phosphorylceramide synthase (IPC) Synthase
   H + Ceramide + 0.01 phosphatidyl 1D myo inositol -> 0.01 1 2 Diacylglycerol + Inositol_phosphorylceramide  (E.R.)
   Genes: LdBPK_355030

3. Inositol phosphoSphingolipid phospholipase (IPC hydrolase), EC 3.1.4.12
   H2O + 0.01 Inositol_phosphorylceramide <-> Ceramide + 1D myo Inositol 1 phosphate  (E.R.)
   Genes: LdBPK_080210

4. sphingoid base-phosphate phosphatase (sphingosine 1-phosphate), EC 3.1.3.4
   H2O + Sphingosine 1 phosphate -> Phosphate + Sphingosine  (cytosol)
   Genes: LdBPK_180440 or LdBPK_191380

5. serine C-palmitoyltransferase, EC 2.3.1.50
   H + Palmitoyl CoA n C160CoA + L_Serine -> CO2 + Coenzyme_A + 3_Dehydrosphinganine  (E.R.)
   Genes: LdBPK_343530 and LdBPK_350320

6. 3-Dehydrosphinganine reductase, EC 1.1.1.102
   H + Nicotinamide adenine dinucleotide phosphate reduced + 3_Dehydrosphinganine -> NADP+ + Sphinganine  (E.R.)
   Genes: LdBPK_350330

7. dihydrosphingosine N-acyltransferase, EC 2.3.1.24
   Sphinganine + Acyl_CoA -> H + Coenzyme_A + Dihydroceramide  (E.R.)
   Genes: LdBPK_311800

8. dihydroceramide desaturase, EC 1.14.-.-
   NADP+ + Dihydroceramide -> H + Nicotinamide adenine dinucleotide phosphate reduced + Ceramide  (E.R.)
   Genes: LdBPK_261680 or LdBPK_261670

9. dihydroceramide desaturase, EC 1.14.-.-
   Dihydroceramide + FAD -> Ceramide + FADH2  (E.R.)
   Genes: LdBPK_261680 or LdBPK_261670

10. Sphingosine kinase A, B, EC 2.7.1.91
   ATP + Sphinganine <-> H + ADP + Sphinganine 1 phosphate  (E.R.)
   Genes: LdBPK_260680

11. sphingoid base-phosphate phosphatase (sphinganine 1-phosphatase), EC 3.1.3.-
   H2O + Sphinganine 1 phosphate -> Sphinganine + Phosphate  (E.R.)
   Genes: LdBPK_322440

12. sphinganine phosphate lyase, EC 4.1.2.27
   Sphinganine 1 phosphate -> Ethanolamine_phosphate + palmitaldehyde  (E.R.)
   Genes: LdBPK_302360

13. sphingolipid long chain base kinase (sphinganine), EC 3.1.3.4
   ATP + Sphinganine -> ADP + H + Sphinganine 1 phosphate  (cytosol)
   Genes: LdBPK_191380 or LdBPK_180440

14. sphingosine phosphate lyase
   Sphingosine 1 phosphate -> Ethanolamine_phosphate + palmitaldehyde  (E.R.)
   Genes: LdBPK_302360

Genes: LdBPK_350330, LdBPK_261680, LdBPK_261670, LdBPK_311800, LdBPK_355030, LdBPK_322440, LdBPK_180440, LdBPK_191380, LdBPK_343530, LdBPK_350320, LdBPK_260680, LdBPK_302360, LdBPK_080210

Subsystem: *Sphingolipid Metabolism